Organism: Saccharomyces cerevisiae S288C
Source: CYC2008 curated catalogue

Subunits:
1. MRP1
2. MRP10
3. MRP13
4. MRP17
5. MRP2
6. MRP21
7. MRP4
8. MRP51
9. MRPS16
10. MRPS17
11. MRPS18
12. MRPS28
13. MRPS35
14. MRPS5
15. MRPS8
16. MRPS9
17. NAM9
18. PET123
19. PPE1
20. RSM10
21. RSM18
22. RSM19
23. RSM22
24. RSM23
25. RSM24
26. RSM25
27. RSM26
28. RSM27
29. RSM7
30. SWS2
31. VAR1
32. YMR31

Method: Affinity Capture-MS
References: PMID 12392552

Complex: mitochondrial ribosomal small subunit